microRNA: hsa-miR-6079
Species: Homo sapiens
Database: miRTarBase
Content: experimentally tested microRNA to target interactions; genes are those of the organism named

Weak evidence from HITS-CLIP, PMID 19536157 (2):
PAX1, TMEM151A

Weak evidence from HITS-CLIP, PMID 23313552 (9):
ABHD14A-ACY1 ACY1 ATP1B3 CARD8 CRTC3 NR4A3 PRICKLE4 SCD TFRC

Weak evidence from HITS-CLIP, PMID 23824327 (30):
- LIMCH1 (LIM and calponin homology domains 1)
- SOX17 (SRY-box transcription factor 17)
- CHRM3 (cholinergic receptor muscarinic 3)
- EMP2 (epithelial membrane protein 2)
- C8orf82 (chromosome 8 open reading frame 82)
- SS18 (SS18 subunit of BAF chromatin remodeling complex)
- SPATA13 (spermatogenesis associated 13)
- FPR1 (formyl peptide receptor 1)
- SMUG1 (single-strand-selective monofunctional uracil-DNA glycosylase 1)
- HIVEP3 (HIVEP zinc finger 3)
- NICN1 (nicolin 1, tubulin polyglutamylase complex subunit)
- PACS1 (phosphofurin acidic cluster sorting protein 1)
- ZNF442 (zinc finger protein 442)
- CCL16 (C-C motif chemokine ligand 16)
- EPB41 (erythrocyte membrane protein band 4.1)
- DNAJC3 (DnaJ heat shock protein family (Hsp40) member C3)
- FBXO36 (F-box protein 36)
- SLC6A6 (solute carrier family 6 member 6)
- TNFSF15 (TNF superfamily member 15)
- GNL1 (G protein nucleolar 1)
- OTUD7B (OTU deubiquitinase 7B)
- SLC16A13 (solute carrier family 16 member 13)
- COL12A1 (collagen type XII alpha 1 chain)
- DCX (doublecortin)
- R3HDM2 (R3H domain containing 2)
- TMEM236 (transmembrane protein 236)
- LPP (LIM domain containing preferred translocation partner in lipoma)
- ZNF708 (zinc finger protein 708)
- CHCHD5 (coiled-coil-helix-coiled-coil-helix domain containing 5)
- NMNAT1 (nicotinamide nucleotide adenylyltransferase 1)

Weak evidence from HITS-CLIP, PMID 27418678 (2):
ACTC1, DUSP18

Weak evidence from HITS-CLIP, PMID 28735896 (3):
- CYP46A1 (cytochrome P450 family 46 subfamily A member 1)
- MARVELD1 (MARVEL domain containing 1)
- NCS1 (neuronal calcium sensor 1)

Weak evidence from PAR-CLIP, PMID 20371350 (27):
- AGO4 (argonaute RISC component 4)
- ANKRD36 (ankyrin repeat domain 36)
- ATXN3 (ataxin 3)
- C11orf24 (chromosome 11 open reading frame 24)
- CHORDC1 (cysteine and histidine rich domain containing 1)
- CNTNAP2 (contactin associated protein 2)
- CORO1C (coronin 1C)
- DCAF17 (DDB1 and CUL4 associated factor 17)
- ENTPD1 (ectonucleoside triphosphate diphosphohydrolase 1)
- FOXO3 (forkhead box O3)
- G3BP1 (G3BP stress granule assembly factor 1)
- GRWD1 (glutamate rich WD repeat containing 1)
- GSKIP (GSK3B interacting protein)
- LIN7C (lin-7 cell polarity scaffold C)
- LSM12 (LSM12 homolog)
- MARS2 (methionyl-tRNA synthetase 2, mitochondrial)
- PODXL (podocalyxin like)
- PPP2CA (protein phosphatase 2 catalytic subunit alpha)
- SLC7A1 (solute carrier family 7 member 1)
- SLFN11 (schlafen family member 11)
- SMIM9 (small integral membrane protein 9)
- TRIM38 (tripartite motif containing 38)
- TXLNG (taxilin gamma)
- UBXN2B (UBX domain protein 2B)
- ZNF391 (zinc finger protein 391)
- ZNF460 (zinc finger protein 460)
- ZNF678 (zinc finger protein 678)

Weak evidence from PAR-CLIP, PMID 21572407 (7):
- ZNF275 (zinc finger protein 275)
- FYCO1 (FYVE and coiled-coil domain autophagy adaptor 1)
- PREPL (prolyl endopeptidase like)
- UBE2A (ubiquitin conjugating enzyme E2 A)
- PARP1 (poly(ADP-ribose) polymerase 1)
- TRIM2 (tripartite motif containing 2)
- BAZ2A (bromodomain adjacent to zinc finger domain 2A)

Weak evidence from PAR-CLIP, PMID 22012620 (5):
- EPHX4 (epoxide hydrolase 4)
- MKKS (MKKS centrosomal shuttling protein)
- MTCL3 (MTCL family member 3)
- ZNF585B (zinc finger protein 585B)
- ZNF853 (zinc finger protein 853)

Weak evidence from PAR-CLIP, PMID 22100165 (3):
TAF8, ZNF646, HEY2

Weak evidence from PAR-CLIP, PMID 23446348 (10):
- BCL2L13 (BCL2 like 13)
- COX6B1 (cytochrome c oxidase subunit 6B1)
- CRIM1 (cysteine rich transmembrane BMP regulator 1)
- FOXK2 (forkhead box K2)
- H2BC3 (H2B clustered histone 3)
- H3C12 (H3 clustered histone 12)
- MCTS1 (MCTS1 re-initiation and release factor)
- OGT (O-linked N-acetylglucosamine (GlcNAc) transferase)
- PEX26 (peroxisomal biogenesis factor 26)
- VGLL4 (vestigial like family member 4)

Weak evidence from PAR-CLIP, PMID 23592263 (19):
PEDS1-UBE2V1 CBX4 CALM3 PLAGL2 CCDC6 SGK1 PEDS1 PDGFB HSPA6 ERGIC2 GCK B2M M6PR YWHAZ DDX39B UBE2V1 ASAH2 XPO4 C8orf58

Weak evidence from PAR-CLIP, PMID 24398324 (2):
VAV3, HSPB8

Weak evidence from PAR-CLIP, PMID 26701625 (9):
FMNL3, REXO1, ADAMTSL1, LMNB2, CHP1, CRCP, FGF19, PHACTR4, PIP4K2C

Weak evidence from PAR-CLIP, PMID 27292025 (1):
BMP8A
